# FetR - Chloroflexia

Organism: Chloroflexia
Source: RegPrecise 3
Regulator type: Transcription factor
Regulation mode: repressor
Genomes: Chloroflexus aggregans DSM 9485 (7 genes); Roseiflexus sp. RS-1 (17 genes); Roseiflexus castenholzii DSM 13941 (17 genes); Chloroflexus sp. Y-400-fl (16 genes)
Most common sites: ACGTTAGCATATACTAACCC, AAATTAGTATATTCTAACTT, ATGTTAGAGTAATCTAACAA, TTATTAGGATATGCTAACCA, TTATTAGACTATACTAACCA, ATGTTAGAGTAACCTAACAC

Regulated gene orthologs, most conserved first:
- fbpA (Ferric iron ABC transporter, periplasmic-binding protein): 4 of 4 genomes (Cagg_2416, RoseRS_2294, Rcas_3171, Chy400_0349)
- fbpB (Ferric iron ABC transporter, permease protein): 4 of 4 genomes (Cagg_2417, RoseRS_2293, Rcas_3172, Chy400_0348)
- hmuV (Heme ABC transporter, ATPase component HmuV): 4 of 4 genomes (Cagg_3308, RoseRS_3564, Rcas_4373, Chy400_2616)
- hmuT (Heme ABC transporter, hemin-binding periplasmic component hmuT): 4 of 4 genomes (Cagg_3307, RoseRS_3565, Rcas_4372, Chy400_2617)
- hmuU (Heme ABC transporter, permease component HmuU): 4 of 4 genomes (Cagg_3306, RoseRS_3566, Rcas_4371, Chy400_2618)
- COG2329 (hypothetical monooxygenase): 4 of 4 genomes (Cagg_3305, RoseRS_3570, Rcas_4367, Chy400_2619)
- fetR (Ferrous iron dependent repressor, DtxR family): 4 of 4 genomes (Cagg_3304, RoseRS_3574, Rcas_4363, Chy400_2620)
- RoseRS_4469 (hypothetical protein): 3 of 4 genomes (RoseRS_4469, Rcas_0821, Chy400_0685)
- ftr (High-affinity Fe2+ permease, FTR family): 3 of 4 genomes (RoseRS_4468, Rcas_0820, Chy400_0686)
- RoseRS_4467 (hypothetical protein): 2 of 4 genomes (RoseRS_4467, Rcas_0819)
- RoseRS_4466 (hypothetical protein): 2 of 4 genomes (RoseRS_4466, Rcas_0818)
- RoseRS_3567 (hypothetical protein): 2 of 4 genomes (RoseRS_3567, Rcas_4370)
- RoseRS_0755 (Hypothetical similar to CcmC, putative heme lyase for CcmE): 2 of 4 genomes (RoseRS_3568, Rcas_4369)
- RoseRS_3569 (hypothetical protein): 2 of 4 genomes (RoseRS_3569, Rcas_4368)
- RoseRS_3571 (Hemin ABC transporter, permease protein): 2 of 4 genomes (RoseRS_3571, Rcas_4366)
- RoseRS_3572 (hypothetical protein): 2 of 4 genomes (RoseRS_3572, Rcas_4365)
- RoseRS_3573 (hypothetical protein): 2 of 4 genomes (RoseRS_3573, Rcas_4364)
- Haur_0321 (hypothetical transporter, MFS superfamily): 1 of 4 genomes (Chy400_4135)
- fepB (Iron siderophore ABC transporter, periplasmic component): 1 of 4 genomes (Chy400_4136)
- COG0716 (flavodoxin): 1 of 4 genomes (Chy400_0344)
- fepB2 (Iron siderophore ABC transporter, periplasmic component): 1 of 4 genomes (Chy400_0342)
- fbpC (Ferric iron ABC transporter, ATP-binding protein): 1 of 4 genomes (Chy400_0347)

Biological process: Iron homeostasis
Effector: Iron ion, (Fe2+)
Regulator family: DtxR
